Reaction: H2O + L-Cystinyl-bis-glycine <-> 2 Glycine + L-Cysteine (SABIO-RK)

Rattus norvegicus: membrane alanyl aminopeptidase (EC 3.4.11.2), Anpep (P15684). Source: Glutathione-degrading enzymes of microvillus membranes (PMID 6122685).
  - L-Cystinyl-bis-glycine + H2O => L-Cysteine + Glycine; tissue kidney; pH 8, 37 °C; Vmax 1e-05 mol s^-1 g^-1, Km(L-Cystinyl-bis-glycine) 0.0048 M
Rattus norvegicus: membrane dipeptidase (EC 3.4.13.19), Dpep1 (P31430). Source: Glutathione-degrading enzymes of microvillus membranes (PMID 6122685).
  - H2O + L-Cystinyl-bis-glycine => L-Cysteine + Glycine; tissue kidney; pH 8, 37 °C; concentration(L-Cystinyl-bis-glycine) 0 to 0.0025 M, Vmax 0.006417 mol s^-1 g^-1, Km(L-Cystinyl-bis-glycine) 0.0006 M